Organism: Mus musculus

Ligands in cell-cell communication lists:
- Ctsg (Cathepsin G): listed by OmniPath ligrecextra; stimulation
- F2 (Prothrombin): listed by OmniPath ligrecextra; stimulation
- Gzma (Granzyme A): listed by OmniPath ligrecextra; stimulation
- Plg (Plasminogen): listed by OmniPath ligrecextra; stimulation
- Q4G0C2: listed by OmniPath ligrecextra; stimulation
- Q792Y8: listed by OmniPath ligrecextra; stimulation
- Q792Y9: listed by OmniPath ligrecextra; stimulation
- Q792Z1: listed by OmniPath ligrecextra; stimulation
- Q9Z1R9: listed by OmniPath ligrecextra; stimulation
- Try4 (Trypsin-4): listed by OmniPath ligrecextra; stimulation
- Try5 (Trypsin-5): listed by OmniPath ligrecextra; stimulation

Receptor: G3XA13